Autism genes keep turning up chromatin
Autism genes keep turning up chromatin. Janine M. LaSalle. OA Autism. ;1(2):14. PMC3882126, Figure 1

An analogy of a tree with deep roots is used to illustrate several points about chromatin factors implicated in autism. Candidate gene approaches for ASD have justifiably prioritized the investigation of low hanging fruit (large red circles) for genes that encode proteins with known functions at neuronal synapses. But these synaptic proteins are connected to signal transduction pathways that make changes to gene expression patterns through chromatin dynamics within the neuronal nucleus. The mTOR pathway, which integrates metabolic and nutrient sensing signals into energy is central to the signaling pathways and to supplying energy for chromatin remodeling events. But just as the roots and trunk of a tree are bidirectional pathways for the tree, information within the nucleus stored in the form of chromatin provides information back to the synapse to regulate levels of synaptic proteins during synaptic pruning and scaling. Levels of DNA methylation (small red dots) and readers of DNA methylation (MECP2, MBD1, etc) may act as chromatin sensors of many environmental factors including diet and chemical toxins during the maturation of synapses. Furthermore, chromatin factors such as MACROD2 and JMJD1C have metabolic sensing properties, so that factors such as stress and inflammation may alter chromatin dynamics of neurons with long lasting effects. Thus, in the future, it will be important to continue to dig beneath the surface to unearth the chromatin factors and epigenetic pathways in the etiology of ASD in order to fully understand these complex genetic disorders.

Possible Homo sapiens genes, matched automatically to the figure's text: SHANK3, NRXN1, NLGN3, GABRB3, CNTNAP2, MTOR, CHD8, JMJD1C, SMARCC2, SMARCC1, ARID1B, SMC1A, MECP2, ATRX, MBD1
